Pathway figure: Signal transduction pathway from integrin receptors to actin cytoskeleton
Paper: Atlas of Signaling for Interpretation of Microarray Experiments. Ekaterina Kotelnikova, et al. PLoS One. 2010;5(2):e9256. PMC2822851, Figure 1
Automatic matches of the figure's words to Homo sapiens gene names (unchecked): DOCK1, CDC42, CRK, BCAR1, DOCK2, RAC1, CRKL, DOCK3, RAC2, ACTA2, ACTB, KIT, DOCK4, RAC3, ACTG2, ANK2, VAV1, VAV2, SPTA1, GSN, VAV3, WAS, MARCKS, TIAM1, FYN, LYN, WASF1, VASP, TIAM2, EZR, WASL, LCK, CFL1, WIPF2, FLNA, DMD, DIAPH1, RHOA, VCL, CTTN, RHOB, DIAPH2, RHOC, DIAPH3, SRC, RHO

Caption: (A) Signal transduction pathway from integrin receptors to actin cytoskeleton built from individual proteins (red shapes) using relationships found in ResNet 6 database. Entrez official gene symbols are used for protein names. (B) Example of how a relation between two groups (functional classes) is formed in the Atlas of Signaling. (C) Same pathway as in (A) built with ontological groups: functional classes (orange hexagons) and cell process “actin-based cytoskeleton assembly” (yellow rectangle). The description of relationships between entities on the pathways is provided in the legend to .
